Organism: Aspergillus fumigatus A1163
EC: 3.4.21.63
Specific function: Secreted alkaline protease that allows assimilation of proteinaceous substrates (By similarity). Acts as a significant virulence factor in invasive aspergillosis. Involved in immune evasion from the human and mice complement systems during infection. Efficiently cleaves important components of the complement cascade such as such as C3, C4, C5, and C1q, as well as IgG, which leads to down-regulation of complement activation at the hyphal surface (By similarity).
Domains: Peptidase_S8 (PF00082), Inhibitor_I9 (PF05922)

Associated metabolites
Bz-Arg-OEt

Gene Ontology
Biological process: pathogenesis
Cellular component: extracellular region
Molecular function: serine-type endopeptidase activity

References
PMID 18404212

Protein: Alkaline protease 1 (gene ALP1, UniProt B0Y708, HMDBP12690); also called ALP, Aspergillopeptidase B, Aspergillus proteinase B, Elastase, Elastinolytic serine proteinase, Oryzin